A drug group

## Class
  Metabolizing enzyme inhibitor

The drug group described above: AOX inhibitor
KEGG drug group DG02952

## Members
  D09537  Favipiravir (JAN/USAN/INN)  <JP>
